Regulon: NtrC regulon
Species: Polaromonas sp. JS666
Database: RegPrecise 3
Biological process: Nitrogen assimilation
Effector: Phosphorylated NtrB, signal histidine kinase
Regulator family: Fis
Regulator locus tag: Bpro_1810
Regulog: NtrC - Comamonadaceae
Regulator type: Transcription factor
Regulation mode: activator (repressor)
Size: 8 genes in 3 operons
Method: comparative genomics reconstruction; positions are relative to the first gene's start codon

Regulated operons:
Operon glnA-ntrZ-ntrB-ntrC
  Sites: GGCCCCGAATTGGTGCG at -242 (score 4.9); TGCGCTAAATTGGTGCA at -216 (score 5.6)
  glnA (Bpro_1807): Glutamine synthetase type I (EC 6.3.1.2)
  ntrZ (Bpro_1808): Conserved hypothetical signal peptide protein
  ntrB (Bpro_1809): putative nitrogen regulation protein NR(II)
  ntrC (Bpro_1810): Nitrogen regulation protein NR(I), Fis family
Operon narK
  Sites: TGCACGCAATATGTGCA at -145 (score 4.8); TGCACTAACTTTGTGAA at -48 (score 4.8)
  narK (Bpro_3273): Nitrate/nitrite antiporter
Operon CHP02001-glnK-amtB
  Site: TGCGCCAACTTGGTGCA at -153 (score 5.5)
  CHP02001 (Bpro_0182): Conserved hypothetical protein CHP02001
  glnK (Bpro_0183): Nitrogen regulatory protein P-II
  amtB (Bpro_0184): Ammonium transporter
